succinate to cytochrome bd oxidase electron transfer

Organism: Escherichia coli K-12 MG1655
Source: EcoCyc 27.1

Identifier: PWY0-1353
Pathway class: Aerobic Respiration; Electron Transfer
Evidence: author statement
References: PMID 9230919

Summary:
In the aerobic respiratory chain formed by succinate dehydrogenase and cytochrome bd oxidase the transfer of electrons from succinate to cytochrome bd oxidase is coupled to the generation of a proton-motive force (pmf) across the cytoplasmic membrane. Succinate dehydrogenase does not contribute to the generation of proton potential (see [PMID 18930017]); cytochrome bd oxidase translocates 1 H+/e- by means of an oriented redox loop [PMID 1850294]. Cytochrome bd oxidase is expressed under oxygen-limiting conditions [PMID 2172211, 8576043] unlike cytochrome bo oxidase which is expressed when oxygen levels are high [PMID 6365921]. E. coli K-12 also contains a second bd-type cytochrome not shown in this pathway (cytochrome bd-II ubiquinol:oxygen oxidoreductase - encoded by the appBC genes). The physiological role of cytochrome bd-II is uncertain although it is able to generate PMF via a mechanism similar to cytochrome bd-I [PMID 21987791]. The expression of succinate dehydrogenase is maximal during aerobic growth; repression under anaerobiosis is mediated by the global regulators ArcA and Fnr (reviewed in [PMID 7855430]). Electron transport from succinate to oxygen is dependent on the presence of ubiquinone (Q8) [PMID 195602].

Reaction steps:
1. an ubiquinone + succinate [in] => an ubiquinol + fumarate [in] (EC 1.3.5.1; SUCCINATE-DEHYDROGENASE-UBIQUINONE-RXN; location: inner membrane (sensu Gram-negative Bacteria))
   enzyme: succinate:quinone oxidoreductase, encoded by sdhA (b0723) + sdhB (b0724) + sdhC (b0721) + sdhD (b0722); cofactors: heme b, [2Fe-2S] iron-sulfur cluster, [3Fe-4S] iron-sulfur cluster, [4Fe-4S] iron-sulfur cluster, FAD; inhibited by menaquinone-1 (competitive), malonate (competitive), a 2-alkyl-dinitrophenol derivative (competitive), carboxin, pentachlorophenol (competitive); evidence: experimental, PMID 6799760, 2644269, 14109218
2. oxygen [in] + 4 H+ [in] + 2 ubiquinol => 2 H2O [in] + 2 ubiquinone + 4 H+ [out] (EC 7.1.1.7; RXN0-5266; location: inner membrane (sensu Gram-negative Bacteria))
   enzyme: cytochrome bd-I ubiquinol oxidase, encoded by cydH (b4602) + cydX (b4515) + cydB (b0734) + cydA (b0733); cofactors: heme d, heme b; activated by a cardiolipin, a phospholipid; inhibited by microcin J25, nitric oxide (competitive), carbon monoxide (competitive), hydroxylamine, aurachin D, piericidin A, azide, a gramicidin, hydroxyquinoline N oxide, potassium cyanide, aurachin C; Km oxygen 0.38 µM; evidence: experimental, PMID 6321507, 2414286
   enzyme: cytochrome bd-II terminal oxidase, encoded by appX (b4592) + appB (b0979) + appC (b0978); cofactors: heme d, heme b; inhibited by carbon monoxide (competitive), aurachin D; evidence: experimental, PMID 21987791, 8626304

Genes (11): sdhA, sdhB, sdhC, sdhD, cydH, cydX, cydB, cydA, appX, appB, appC
